Tetrahydrofolate biosynthesis in Lactococcus lactis subsp. cremoris (strain MG1363)

Class: Cofactor biosynthesis

Sub-pathway: 2-amino-4-hydroxy-6-hydroxymethyl-7,8-dihydropteridine diphosphate from 7,8-dihydroneopterin triphosphate
Step 1 of 4: Probable DHNTP pyrophosphohydrolase, gene folQ (llmg_1335), UniProt P0CI35, EC 3.6.1.-
  Cofactors: Mg(2+)
  Function: Probably mediates the removal of pyrophosphate from dihydroneopterin triphosphate (DHNTP), a possible step in the pterin branch of the folate synthesis pathway.
Step 4 of 4: Bifunctional protein FolKE, gene folKE (llmg_1337), UniProt Q8GJP4, EC 2.7.6.3, 3.5.4.16
  6-hydroxymethyl-7,8-dihydropterin + ATP = (7,8-dihydropterin-6-yl)methyl diphosphate + AMP + H(+) [RHEA:11412]
  GTP + H2O = 7,8-dihydroneopterin 3'-triphosphate + formate + H(+) [RHEA:17473]
